# The Putative MlbJ/Q Lantibiotic NAI-107 Immunity Protein (MLIP) Family (TC 9.A.12)

Transporter Classification Database family. Class 9: Incompletely Characterized Transport Systems; subclass 9.A: Recognized transporters of unknown biochemical mechanism.

The actinomycete, Microbispora ATCC PTA-5024, produces the lantibiotic NAI-107, which interferes with peptidoglycan biosynthesis by binding bactoprenol-pyrophosphate-coupled peptidoglycan precursors. The immunity proteins are encoed in the NAI-107 biosynthetic gene cluster (mlb). Distinct immunity determinants are: the ABC transporter MlbYZ, and acting cooperatively, the transmembrane protein, MlbJ, and the lipoprotein, MlbQ. NMR structural analysis of MlbQ revealed a hydrophobic surface patch which is proposed to bind the cognate lantibiotic. Thus, immunity in Microbispora is not based on just one determinant but on the action of distinct immunity proteins, MlbQ, MlbYZ and MlbJ (Pozzi et al. 2015).